MNXR162359: reaction in the MetaNetX namespace

Reaction: 1000 Torasemide-M3 (MNXM1094049) + 40000 ADP (MNXM40333) + 40000 phosphate (MNXM9) = 488 L-alanine (MNXM1105732) + 428 L-leucine (MNXM1106761) + 90 L-histidine (MNXM1107769) + 229 L-asparagine (MNXM1107821) + 210 L-proline (MNXM114) + 326 L-lysine (MNXM1364268) + 229 L-aspartate (MNXM1364497) + 241 L-threonine (MNXM142) + 402 L-valine (MNXM199) + 582 glycine (MNXM29) + 250 L-glutamine (MNXM37) + 40000 ATP (MNXM3) + 276 L-isoleucine (MNXM728337) + 205 L-serine (MNXM737787) + 87 L-cysteine (MNXM738068) + 146 L-methionine (MNXM738804) + 281 L-arginine (MNXM739527) + 250 L-glutamate (MNXM741173) + 54 L-tryptophan (MNXM741553) + 176 L-phenylalanine (MNXM741664) + 131 L-tyrosine (MNXM76)
Not balanced or not checked.

The same reaction in each source database:
- BiGG PROTEIN: 40 ADP C10H12N5O10P2 + 40 Phosphate + Torasemide-M3 = 0.488 L-Alanine + 0.281 L-Arginine + 0.229 L-Asparagine + 0.229 L-Aspartate + 40 ATP C10H12N5O13P3 + 0.087 L-Cysteine + 0.25 L-Glutamine + 0.25 L-Glutamate + 0.582 Glycine + 0.09 L-Histidine + 0.276 L-Isoleucine + 0.428 L-Leucine + 0.326 L-Lysine + 0.146 L-Methionine + 0.176 L-Phenylalanine + 0.21 L-Proline + 0.205 L-Serine + 0.241 L-Threonine + 0.054 L-Tryptophan + 0.131 L-Tyrosine + 0.402 L-Valine
